DPAGT1
Organism: Homo sapiens

Complexes listed under this subunit:
DPAGT1 x4 [PDB, hu.MAP2; PDB:6bw6, PDB:6bw5]